2-Oxepin-2(3H)-ylideneacetyl-CoA (cpd21214) in ModelSEED biochemistry

formula C29H38N7O18P3S, charge -4, mass 901.0; SMILES CC(C)(COP(=O)([O-])OP(=O)([O-])OC[C@H]1O[C@@H](n2cnc3c(N)ncnc32)[C@H](O)[C@@H]1OP(=O)([O-])[O-])[C@@H](O)C(=O)NCCC(=O)NCCSC(=O)/C=C1/CC=CC=CO1; InChIKey ZQZCWPBSHHYCMM-BETJHJQZSA-J

Synonyms: 2-oxepin-2(3H)-ylideneacetyl-CoA tetraanion; oxepin-CoA; oxepin-CoA tetraanion; oxepin-CoA(4-)

KEGG C19975; MetaCyc CPD0-2363; ChEBI 63252

Formed in:
- 3-Oxo-5,6-dehydrosuberyl-CoA semialdehyde => H2O + 2-Oxepin-2(3H)-ylideneacetyl-CoA (rxn16677, EC 3.3.2.12, 3.7.1.16)
- 3-oxo-5,6-dehydrosuberyl-CoA semialdehyde => H2O + 2-Oxepin-2(3H)-ylideneacetyl-CoA (rxn50031)
Consumed in:
- 2-Oxepin-2(3H)-ylideneacetyl-CoA => 2-(1,2-Epoxy-1,2-dihydrophenyl)acetyl-CoA (rxn16678, EC 5.3.3.18)
- 2 H2O + NADP + 2-Oxepin-2(3H)-ylideneacetyl-CoA <=> NADPH + 2 H+ + 3-Oxo-5,6-dehydrosuberyl-CoA (rxn26414, EC 1.17.1.-)
- 2 H2O + NADP + 2-Oxepin-2(3H)-ylideneacetyl-CoA <=> NADPH + 2 H+ + 3-oxo-5,6-didehydrosuberyl-CoA (rxn50329)